1,2-dihydroxy-3-keto-5-methylthiopentene dioxygenase (gene ADI1, UniProt Q9BV57, HMDBP10676, locus 2p25.3); also called ARD, Aci-reductone dioxygenase, MTCBP-1, Membrane-type 1 matrix metalloproteinase cytoplasmic tail-binding protein 1, SIPL, Submergence-induced protein 2 homolog, Acireductone dioxygenase (Fe(2+)-requiring), Submergence-induced protein-like factor, Fe-ARD, Sip-L

Organism: Homo sapiens
Type: enzyme
EC: 1.13.11.54, 1.13.11.53
Location: Cell membrane; Nucleus; Peripheral membrane protein; Cytoplasmic side
General function: Involved in metal ion binding
Specific function: Catalyzes the formation of formate and 2-keto-4-methylthiobutyrate (KMTB) from 1,2-dihydroxy-3-keto-5-methylthiopentene (DHK-MTPene). Also down-regulates cell migration mediated by MMP14. Necessary for hepatitis C virus replication in an otherwise non-permissive cell line.
Domains: ARD (PF03079)

Reactions
reaction R07364 (experimental data)
reaction R07363 (experimental data)

Pathways
Cysteine and methionine metabolism (map00270); L-methionine biosynthesis via salvage pathway

Associated metabolites
Nickel; Isopropyl alcohol (PMID 10592235); 1,2-Dihydroxy-3-keto-5-methylthiopentene; Oxygen; 2-Oxo-4-methylthiobutanoic acid; Formic acid; 3-Methylthiopropionic acid; Carbon monoxide

Gene Ontology
Biological process: L-methionine salvage from methylthioadenosine; polyamine metabolic process
Cellular component: Golgi apparatus; cytosol; plasma membrane; nucleus
Function: cation binding; dioxygenase activity; ion binding; oxidoreductase activity; catalytic activity; binding; metal ion binding
Molecular function: acireductone dioxygenase [iron(II)-requiring] activity; metal ion binding
Process: cellular amino acid biosynthetic process; cellular amino acid metabolic process; cellular metabolic process; cellular amino acid and derivative metabolic process; metabolic process; amino acid salvage; l-methionine salvage from methylthioadenosine; oxidation reduction

References
PMID 14702039, PMID 15815621, PMID 15489334, PMID 19892738, PMID 15221005, PMID 14718544, PMID 11602742, PMID 15938715